# defA to yloN operon

Organism: Bacillus subtilis 168
Source: SubtiWiki

Genes in order:
1. defA (BSU_15720): formylmethionine deformylase
2. fmt (BSU_15730): methionyl-tRNA formyltransferase
3. yloM (BSU_15740): S-adenosyl-L-methionine-dependent 16S rRNA m5C967 methyltransferase
4. yloN (BSU_15750): tRNA methyltransferase

Sigma factor: sigA
